Phosphatidylethanolamine biosynthesis in Shewanella sp. (strain MR-7)

Class: Phospholipid metabolism

Sub-pathway: phosphatidylethanolamine from CDP-diacylglycerol
Step 2 of 2: Phosphatidylserine decarboxylase proenzyme, gene psd (Shewmr7_3441), UniProt Q0HR33, EC 4.1.1.65
  a 1,2-diacyl-sn-glycero-3-phospho-L-serine + H(+) = a 1,2-diacyl-sn-glycero-3-phosphoethanolamine + CO2 [RHEA:20828]
  Cofactors: pyruvate
  Location: Cell membrane; Peripheral membrane protein
  Function: Catalyzes the formation of phosphatidylethanolamine (PtdEtn) from phosphatidylserine (PtdSer).
  Evidence for the pathway: by sequence model
